Organism: Homo sapiens
Source: miRTarBase
Content: experimentally tested microRNA to target interactions; genes are those of the organism named

Repressed targets with strong evidence (5):
- CCL2 (C-C motif chemokine ligand 2): ELISA, qRT-PCR, Western blot (site tgtttttgagggTCTTTGCAa, tgtttttgagggTCAAAGCAa); PMID 28341837
- CCR6 (C-C motif chemokine receptor 6): Luciferase reporter assay, Western blotting, Immunohistochemistry (IHC), qRT-PCR, Flow cytometry (site UGGCUUUGGCUUUGCAA); PMID 32600091
- GZMB (granzyme B): Luciferase reporter assay, qRT-PCR, Western blotting (site CUUUGGAAGGAUGAAUUUGCAAC); PMID 33994508
- MCL1 (MCL1 apoptosis regulator, BCL2 family member): Luciferase reporter assay, Western blot (site uacccuuuugaaCUUUGCAa); PMID 20829195
- PIK3C2A (phosphatidylinositol-4-phosphate 3-kinase catalytic subunit type 2 alpha): Luciferase reporter assay, Microarray, qRT-PCR, Western blot (site AAAGUAUGUAAGUACCUUUGCAA, AGUAGAGUGGAGCCUCUUUGCAC); PMID 26950487

Weak evidence from HITS-CLIP, PMID 19536157 (3):
ARMC10, HNRNPA3, HOOK3

Weak evidence from HITS-CLIP, PMID 23313552 (5):
- CNEP1R1 (CTD nuclear envelope phosphatase 1 regulatory subunit 1)
- FOXRED2 (FAD dependent oxidoreductase domain containing 2)
- KIAA0513 (KIAA0513)
- KITLG (KIT ligand)
- SPIN4 (spindlin family member 4)

Weak evidence from HITS-CLIP, PMID 23824327 (25):
- LIMD1 (LIM domain containing 1)
- CRLS1 (cardiolipin synthase 1)
- UNC5D (unc-5 netrin receptor D)
- EPHB1 (EPH receptor B1)
- RAB23 (RAB23, member RAS oncogene family)
- DCTN5 (dynactin subunit 5)
- KNTC1 (kinetochore associated 1)
- VCF1 (VCP nuclear cofactor family member 1)
- JCAD (junctional cadherin 5 associated)
- PYCARD (PYD and CARD domain containing)
- KCTD11 (potassium channel tetramerization domain containing 11)
- ZBTB33 (zinc finger and BTB domain containing 33)
- EEF1AKMT2 (EEF1A lysine methyltransferase 2)
- AUTS8 (Autism, susceptibility to, 8)
- PEX26 (peroxisomal biogenesis factor 26)
- MAPK14 (mitogen-activated protein kinase 14)
- WNT4 (Wnt family member 4)
- B3GNT6 (UDP-GlcNAc:betaGal beta-1,3-N-acetylglucosaminyltransferase 6)
- TRIM33 (tripartite motif containing 33)
- PRRC2B (proline rich coiled-coil 2B)
- STAT5A (signal transducer and activator of transcription 5A)
- BCL11B (BCL11 transcription factor B)
- GRK3 (G protein-coupled receptor kinase 3)
- HSD17B12 (hydroxysteroid 17-beta dehydrogenase 12)
- MLLT6 (MLLT6, PHD finger containing)

Weak evidence from HITS-CLIP, PMID 27418678 (5):
- ZNF618 (zinc finger protein 618)
- IGSF10 (immunoglobulin superfamily member 10)
- TTC19 (tetratricopeptide repeat domain 19)
- PHIP (PHIP subunit of CUL4-Ring ligase complex)
- CXCL14 (C-X-C motif chemokine ligand 14)

Weak evidence from HITS-CLIP, PMID 28735896 (1):
CPE

Weak evidence from PAR-CLIP, HITS-CLIP, PMID 21572407 (1):
ACSL4

Weak evidence from PAR-CLIP, PMID 20371350 (13):
- PRRG4 (proline rich and Gla domain 4)
- BTN3A3 (butyrophilin subfamily 3 member A3)
- AKAP10 (A-kinase anchoring protein 10)
- RACGAP1 (Rac GTPase activating protein 1)
- MATCAP2 (microtubule associated tyrosine carboxypeptidase 2)
- TMEM41A (transmembrane protein 41A)
- KLHL15 (kelch like family member 15)
- BCL2L2-PABPN1 (BCL2L2-PABPN1 readthrough)
- FZD5 (frizzled class receptor 5)
- HSPA13 (heat shock protein family A (Hsp70) member 13)
- RAB8B (RAB8B, member RAS oncogene family)
- AKR7A2 (aldo-keto reductase family 7 member A2)
- RPLP0 (ribosomal protein lateral stalk subunit P0)

Weak evidence from PAR-CLIP, PMID 21572407 (24):
- ABHD2 (abhydrolase domain containing 2, acylglycerol lipase)
- AP5Z1 (adaptor related protein complex 5 subunit zeta 1)
- CEP350 (centrosomal protein 350)
- CEP43 (centrosomal protein 43)
- CIDEC (cell death inducing DFFA like effector c)
- ENPP5 (ectonucleotide pyrophosphatase/phosphodiesterase family member 5)
- G3BP1 (G3BP stress granule assembly factor 1)
- HCFC2 (host cell factor C2)
- MARCKS (myristoylated alanine rich protein kinase C substrate)
- MECP2 (methyl-CpG binding protein 2)
- MYZAP (myocardial zonula adherens protein)
- NKAPD1 (NKAP domain containing 1)
- PRUNE2 (prune homolog 2 with BCH domain)
- REL (REL proto-oncogene, NF-kB subunit)
- RLIM (ring finger protein, LIM domain interacting)
- SNX5 (sorting nexin 5)
- TRPC3 (transient receptor potential cation channel subfamily C member 3)
- UBE2A (ubiquitin conjugating enzyme E2 A)
- UBE2D2 (ubiquitin conjugating enzyme E2 D2)
- UCK2 (uridine-cytidine kinase 2)
- WDR81 (WD repeat domain 81)
- ZNF460 (zinc finger protein 460)
- ZNF598 (zinc finger protein 598, E3 ubiquitin ligase)
- ZXDA (zinc finger X-linked duplicated A)

Weak evidence from PAR-CLIP, PMID 22012620 (17):
- GLP2R (glucagon like peptide 2 receptor)
- ANKRD50 (ankyrin repeat domain 50)
- ATMIN (ATM interactor)
- TLNRD1 (talin rod domain containing 1)
- ZNF772 (zinc finger protein 772)
- FBXL7 (F-box and leucine rich repeat protein 7)
- HIC2 (HIC ZBTB transcriptional repressor 2)
- SLC12A7 (solute carrier family 12 member 7)
- GAS7 (growth arrest specific 7)
- RAVER2 (ribonucleoprotein, PTB binding 2)
- PAFAH1B2 (platelet activating factor acetylhydrolase 1b catalytic subunit 2)
- LINC00598 (long independently transcribed non-coding RNA 598)
- KCTD15 (potassium channel tetramerization domain containing 15)
- SOD2 (superoxide dismutase 2)
- GRAMD4 (GRAM domain containing 4)
- DIPK1C (divergent protein kinase domain 1C)
- PFN1 (profilin 1)

Weak evidence from PAR-CLIP, PMID 22100165 (7):
- ZNF701 (zinc finger protein 701)
- TBC1D12 (TBC1 domain family member 12)
- MAPT (microtubule associated protein tau)
- CCDC80 (coiled-coil domain containing 80)
- ZNF525 (zinc finger protein 525)
- CRYBG3 (crystallin beta-gamma domain containing 3)
- MCC (MCC regulator of Wnt signaling pathway)

Weak evidence from PAR-CLIP, PMID 22291592 (3):
PPTC7 NUS1 PRKD3

Weak evidence from PAR-CLIP, PMID 23446348 (14):
- ASGR2 (asialoglycoprotein receptor 2)
- CLXN (calaxin)
- HNRNPUL1 (heterogeneous nuclear ribonucleoprotein U like 1)
- LDLR (low density lipoprotein receptor)
- LZIC (leucine zipper and CTNNBIP1 domain containing)
- MRPL17 (mitochondrial ribosomal protein L17)
- NACC2 (NACC family member 2)
- NUP54 (nucleoporin 54)
- PFN2 (profilin 2)
- SH3BP4 (SH3 domain binding protein 4)
- SLC30A4 (solute carrier family 30 member 4)
- SLC46A1 (solute carrier family 46 member 1)
- VMA21 (vacuolar ATPase assembly factor VMA21)
- ZBTB47 (zinc finger and BTB domain containing 47)

Weak evidence from PAR-CLIP, PMID 23592263 (24):
- ABHD5 (abhydrolase domain containing 5, lysophosphatidic acid acyltransferase)
- ANKRD11 (ankyrin repeat domain 11)
- ATF7IP (activating transcription factor 7 interacting protein)
- CDC5L (cell division cycle 5 like)
- FOXQ1 (forkhead box Q1)
- H3-3B (H3.3 histone B)
- H3-5 (H3.5 histone)
- IMPDH1P11 (inosine monophosphate dehydrogenase 1 pseudogene 11)
- KCTD10 (potassium channel tetramerization domain containing 10)
- LPP (LIM domain containing preferred translocation partner in lipoma)
- PITPNA (phosphatidylinositol transfer protein alpha)
- PTGES2 (prostaglandin E synthase 2)
- RAB14 (RAB14, member RAS oncogene family)
- RGS16 (regulator of G protein signaling 16)
- RHOB (ras homolog family member B)
- SEC61A1 (SEC61 translocon subunit alpha 1)
- SOCS1 (suppressor of cytokine signaling 1)
- SP1 (Sp1 transcription factor)
- TGOLN2 (trans-golgi network protein 2)
- TMOD3 (tropomodulin 3)
- TNFRSF10B (TNF receptor superfamily member 10b)
- TNRC6A (trinucleotide repeat containing adaptor 6A)
- ZBTB38 (zinc finger and BTB domain containing 38)
- ZNF800 (zinc finger protein 800)

Weak evidence from PAR-CLIP, PMID 23708386 (1):
NICN1

Weak evidence from PAR-CLIP, PMID 24398324 (7):
UQCRFS1, TUBB2A, ZMAT3, ZBTB4, NRBF2, SMCR8, PHLDA3

Weak evidence from PAR-CLIP, PMID 26701625 (4):
DCBLD2, MYH9, PHLDA1, PLEC

Weak evidence from PAR-CLIP, PMID 27292025 (4):
CAMK2N1, IFITM1, RTL8C, TPRG1L

microRNA: hsa-miR-518a-5p
